MRAS-PPP1CA-SHOC2 complex
Homo sapiens, CORUM

The MRAS-PPP1CA-SHOC2 complex is a highly specific effector of M-Ras that plays an essential role in MAPK pathway activation, both in response to growth factors and in tumor cell lines with Ras mutations. M-Ras and Shoc2 have a substrate specifying function in that they lead to specific dephosphorylation of P-S259, but not P-S338, on Raf.

Functions: regulation of MAPK cascade
Cell line: HeLa cells
Purification: anti tag coimmunoprecipitation
Reference: PMID 16630891

Subunits (3):
- MRAS (muscle RAS oncogene homolog): Ras-related protein M-Ras
- SHOC2 (SHOC2 leucine rich repeat scaffold protein): Leucine-rich repeat protein SHOC-2
- PPP1CA (protein phosphatase 1 catalytic subunit alpha): Serine/threonine-protein phosphatase PP1-alpha catalytic subunit
